10-Methylthio-2-decanoic acid (cpd17422) in ModelSEED biochemistry

formula C11H19O3S, charge -1; SMILES CSCCCCCCCCC(=O)C(=O)[O-]; InChIKey IEZWLIJBCDCGEU-UHFFFAOYSA-M

Synonyms: 10-(methylsulfanyl)-2-oxodecanoate; 10-(methylthio)-2-oxo-decanoic acid; 10-(methylthio)-2-oxodecanoate; 2-Oxo-10-methylthiodecanoic acid; 2-oxo-10-methylthiodecanoate; 2-oxo-10-methylthiodecanoic acid

KEGG C17232; MetaCyc CPDQT-41

Formed in:
- 3-(7'-Methylthio)heptylmalate => CO2 + H+ + 10-Methylthio-2-decanoic acid (rxn13983, EC 1.1.1.-)
- NAD + 3-(7'-Methylthio)heptylmalate <=> NADH + CO2 + 10-Methylthio-2-decanoic acid (rxn43133)
- H+ + 3-carboxy-10-(methylsulfanyl)-2-oxodecanoate => CO2 + 10-Methylthio-2-decanoic acid (rxn47015)
Consumed in:
- L-Amino acid + 10-Methylthio-2-decanoic acid <=> 2-Oxo acid + Hexahomomethionine (rxn14055, EC 2.6.1.-)
- 10-Methylthio-2-decanoic acid + Amino-Acids-20 <=> Hexahomomethionine + 2-Oxo-carboxylates (rxn27073, EC 2.6.1.-)